# Prostaglandin signalling
Organism: Mus musculus
Source: CellChatDB v2

Ligand -> receptor pairs (+ joins subunits):
1. PGD2 (made or released through Ptgds) -> Ptgdr (non-protein signaling; PMID 34949672, 21508345)
2. PGD2 (made or released through Ptgds) -> Ptgdr2 (non-protein signaling; PMID 34949672, 21508345)
3. PGE2 (made or released through Ptges) -> Ptger1 (non-protein signaling; PMID 34949672, 21508345)
4. PGE2 (made or released through Ptges2) -> Ptger1 (non-protein signaling; PMID 34949672, 21508345)
5. PGE2 (made or released through Ptges3) -> Ptger1 (non-protein signaling; PMID 34949672, 21508345)
6. PGE2 (made or released through Ptges) -> Ptger2 (non-protein signaling; PMID 34949672, 21508345)
7. PGE2 (made or released through Ptges2) -> Ptger2 (non-protein signaling; PMID 34949672, 21508345)
8. PGE2 (made or released through Ptges3) -> Ptger2 (non-protein signaling; PMID 34949672, 21508345)
9. PGE2 (made or released through Ptges) -> Ptger3 (non-protein signaling; PMID 34949672, 21508345)
10. PGE2 (made or released through Ptges2) -> Ptger3 (non-protein signaling; PMID 34949672, 21508345)
11. PGE2 (made or released through Ptges3) -> Ptger3 (non-protein signaling; PMID 34949672, 21508345)
12. PGE2 (made or released through Ptges) -> Ptger4 (non-protein signaling; PMID 34949672, 21508345)
13. PGE2 (made or released through Ptges2) -> Ptger4 (non-protein signaling; PMID 34949672, 21508345)
14. PGE2 (made or released through Ptges3) -> Ptger4 (non-protein signaling; PMID 34949672, 21508345)
15. PGD2 (made or released through Akr1c14+Akr1c20+Akr1cl+Chrng) -> Ptgfr (non-protein signaling; PMID 34949672, 21508345)
16. PGF2a (made or released through Cbr1+Cbr1b) -> Ptgfr (non-protein signaling; PMID 34949672, 21508345)
17. PGF2a (made or released through Prxl2b) -> Ptgfr (non-protein signaling; PMID 34949672, 21508345)
18. PGI2 (made or released through Ptgis) -> Ptgir (non-protein signaling; PMID 34949672, 21508345)
19. TXA2 (made or released through Tbxas1) -> Tbxa2r (non-protein signaling; PMID 34949672, 9087816)
20. PGD2 (made or released through Akr1c14+Akr1c20+Akr1cl+Chrng) -> Ptgdr2 (non-protein signaling)

Ligand-side genes: Akr1c14; Akr1c20; Akr1cl; Cbr1 (Carbonyl reductase [NADPH] 1); Cbr1b; Chrng (Acetylcholine receptor subunit gamma); Prxl2b (Prostamide/prostaglandin F synthase); Ptgds (Prostaglandin-H2 D-isomerase); Ptges (Prostaglandin E synthase); Ptges2 (Prostaglandin E synthase 2); Ptges3 (Prostaglandin E synthase 3); Ptgis (Prostacyclin synthase); Tbxas1 (Thromboxane-A synthase)
Receptor genes: Ptgdr (Prostaglandin D2 receptor); Ptgdr2 (Prostaglandin D2 receptor 2); Ptger1 (Prostaglandin E2 receptor EP1 subtype); Ptger2 (Prostaglandin E2 receptor EP2 subtype); Ptger3 (Prostaglandin E2 receptor EP3 subtype); Ptger4 (Prostaglandin E2 receptor EP4 subtype); Ptgfr (Prostaglandin F2-alpha receptor); Ptgir (Prostacyclin receptor); Tbxa2r (Thromboxane A2 receptor)